Etodolac
organism not stated, Comparative Toxicogenomics Database, MeSH D017308

Etodolac results in decreased activity of protein:
- PTGS2 (PMID 12417326)
